TMEM68: innate immunity interactions
Curated in InnateDB. Organism: Homo sapiens.

TMEM68 interacts with ELAVL1 (physical association; TMEM68 rna). anti bait coimmunoprecipitation, epithelial cell, cervical cancer cell line, PMID 19322201